Glutathione biosynthesis: steps and enzymes across species

Class: Sulfur metabolism. Curated in 171 organisms.

Sub-pathway: glutathione from L-cysteine and L-glutamate
Step 1 of 2:
- Glutamate--cysteine ligase (EC 6.3.2.2), 112 proteins: L-cysteine + L-glutamate + ATP = gamma-L-glutamyl-L-cysteine + ADP + phosphate + H(+)
- Glutathione biosynthesis bifunctional protein GshAB (EC 6.3.2.2, 6.3.2.3), 15 proteins: L-cysteine + L-glutamate + ATP = gamma-L-glutamyl-L-cysteine + ADP + phosphate + H(+); gamma-L-glutamyl-L-cysteine + glycine + ATP = glutathione + ADP + phosphate + H(+)
- Glutamate--cysteine ligase, chloroplastic (EC 6.3.2.2), 5 proteins: L-cysteine + L-glutamate + ATP = gamma-L-glutamyl-L-cysteine + ADP + phosphate + H(+)
- Glutamate--cysteine ligase regulatory subunit, 4 proteins
- Glutamate--cysteine ligase catalytic subunit (EC 6.3.2.2), 3 proteins: L-cysteine + L-glutamate + ATP = gamma-L-glutamyl-L-cysteine + ADP + phosphate + H(+); (2S)-2-aminobutanoate + L-glutamate + ATP = gamma-L-glutamyl-(2S)-2-aminobutanoate + ADP + phosphate + H(+)
- Glutamate--cysteine ligase A, chloroplastic (EC 6.3.2.2), 2 proteins: L-cysteine + L-glutamate + ATP = gamma-L-glutamyl-L-cysteine + ADP + phosphate + H(+)
- Glutamate--cysteine ligase B, chloroplastic (EC 6.3.2.2), 2 proteins: L-cysteine + L-glutamate + ATP = gamma-L-glutamyl-L-cysteine + ADP + phosphate + H(+)
- Putative glutamate--cysteine ligase regulatory subunit, 1 protein
Step 2 of 2:
- Glutathione synthetase (EC 6.3.2.3), 60 proteins: gamma-L-glutamyl-L-cysteine + glycine + ATP = glutathione + ADP + phosphate + H(+)
- Glutathione biosynthesis bifunctional protein GshAB (EC 6.3.2.2, 6.3.2.3), 15 proteins: L-cysteine + L-glutamate + ATP = gamma-L-glutamyl-L-cysteine + ADP + phosphate + H(+); gamma-L-glutamyl-L-cysteine + glycine + ATP = glutathione + ADP + phosphate + H(+)
- Glutathione synthetase, chloroplastic (EC 6.3.2.3), 3 proteins: gamma-L-glutamyl-L-cysteine + glycine + ATP = glutathione + ADP + phosphate + H(+)
- Glutathione synthetase large chain (EC 6.3.2.3), 1 protein: gamma-L-glutamyl-L-cysteine + glycine + ATP = glutathione + ADP + phosphate + H(+)
- Glutathione synthetase GSH2 (EC 6.3.2.3), 1 protein: gamma-L-glutamyl-L-cysteine + glycine + ATP = glutathione + ADP + phosphate + H(+)
